two-component system, OmpR family, sensor histidine kinase ResE
KEGG ortholog K07651
Symbol: resE
EC: 2.7.13.3

Pathways:
* Two-component system (map02020)

Functional classification:
* KEGG Orthology (KO) > Brite Hierarchies > Protein families: metabolism > Protein kinases
* KEGG Orthology (KO) > Brite Hierarchies > Protein families: signaling and cellular processes > Two-component system
* Enzymes > 2. Transferases > 2.7  Transferring phosphorus-containing groups > 2.7.13  Protein-histidine kinases > 2.7.13.3  histidine kinase
* Protein kinases > Histidine kinases > OmpR family
* Two-component system > OmpR family > ResE-ResD (aerobic and anaerobic respiration)

Genes in model organisms:
* Bacillus subtilis subsp. subtilis 168: resE

Cross-references:
* COG: COG0642
* GO: 0000155

References:
* Sun G et al. Regulators of aerobic and anaerobic respiration in Bacillus subtilis. J Bacteriol 178:1374-85 (1996) PMID:8631715
